Curated chemical-gene interactions, Comparative Toxicogenomics Database
Organism: Rattus norvegicus

The compound results in decreased activity of protein:
- Ifng, Il1b (PMID 21295052)

The compound results in increased localization of protein:
- Nfe2l2, Sirt1 (PMID 21295052)

The compound results in decreased cleavage of protein:
- Casp3 (PMID 21295052)

The compound results in increased expression of protein:
- Cat (PMID 9455678)

Interactions in context:
- the compound inhibits the reaction [bisphenol A results in increased expression of ACACA mRNA] (PMID 34165232)
- the compound inhibits the reaction [bisphenol A results in decreased phosphorylation of AKT1 protein] (PMID 34165232)
- the compound inhibits the reaction [[IFNG protein co-treated with IL1B protein] results in increased activity of CASP3 protein] (PMID 21295052)
- the compound inhibits the reaction [bisphenol A results in increased expression of CD68 protein] (PMID 34165232)
- the compound inhibits the reaction [bisphenol A results in increased expression of CEBPA mRNA] (PMID 34165232)
- the compound inhibits the reaction [[IFNG protein co-treated with IL1B protein] results in decreased localization of NFE2L2 protein] (PMID 21295052)
- the compound inhibits the reaction [[IFNG protein co-treated with IL1B protein] results in decreased localization of SIRT1 protein] (PMID 21295052)
- the compound inhibits the reaction [[IFNG protein co-treated with IL1B protein] results in increased localization of RELA protein] (PMID 21295052)
- the compound inhibits the reaction [bisphenol A results in decreased phosphorylation of LIPE protein] (PMID 34165232)
- the compound inhibits the reaction [bisphenol A results in increased expression of LPL mRNA] (PMID 34165232)
- the compound inhibits the reaction [bisphenol A results in increased phosphorylation of NR3C1 protein] (PMID 34165232)
- the compound inhibits the reaction [bisphenol A results in decreased phosphorylation of PIK3R1 protein] (PMID 34165232)
- the compound inhibits the reaction [bisphenol A results in decreased expression of PNPLA2 protein] (PMID 34165232)
- the compound inhibits the reaction [bisphenol A results in decreased expression of PPARA protein] (PMID 34165232)
- the compound inhibits the reaction [bisphenol A results in increased expression of PPARG mRNA] (PMID 34165232)
- the compound inhibits the reaction [bisphenol A results in decreased expression of PPARGC1A protein] (PMID 34165232)
- the compound inhibits the reaction [bisphenol A results in increased expression of SCD mRNA] (PMID 34165232)
- the compound inhibits the reaction [bisphenol A results in decreased expression of SLC2A4 protein] (PMID 34165232)
- the compound inhibits the reaction [bisphenol A results in increased expression of SREBF1 mRNA] (PMID 34165232)
- the compound inhibits the reaction [bisphenol A results in increased expression of SREBF1 protein] (PMID 34165232)
- the compound inhibits the reaction [bisphenol A results in decreased expression of UCP1 protein] (PMID 34165232)

Effects on cell and tissue processes:
- the compound inhibits the reaction [bisphenol A results in increased adipose tissue development], in Adipose Tissue (PMID 34165232)
- the compound inhibits the reaction [[bisphenol A affects cholesterol metabolic process] which results in increased abundance of Cholesterol], in Liver (PMID 34165232)
- the compound inhibits the reaction [[bisphenol A affects fatty acid metabolic process] which results in increased abundance of Fatty Acids, Nonesterified], in Serum (PMID 34165232)
- the compound inhibits the reaction [[bisphenol A affects glucagon secretion] which results in increased abundance of Glucagon], in Serum (PMID 34165232)
- the compound inhibits the reaction [[bisphenol A affects triglyceride metabolic process] which results in increased abundance of Triglycerides], in Serum (PMID 34165232)
- the compound inhibits the reaction [[bisphenol A affects triglyceride metabolic process] which results in increased abundance of Triglycerides], in Liver (PMID 34165232)

Compound: lithospermate B (MeSH C061091)
